RNA-seq reveals co-dysregulated circular RNAs in the adenomyosis eutopic endometrium and endometrial–myometrial interface
RNA-seq reveals co-dysregulated circular RNAs in the adenomyosis eutopic endometrium and endometrial–myometrial interface. Zhengchen Guo, et al. BMC Womens Health. 2022;22:293. PMC9284893, F7

The mapping network related with MAPK signaling pathway

Text mining of the figure suggests these Homo sapiens genes: RPS6KA6, PDGFRA, PPP3CB, FGF7, CRKL, CACNG4, RAF1, RPS6KA3, TAOK1, FLNB, MAP4K2, IKBKB, PLA2G4A, SOS2, MAP3K5, DUSP6, ELK4, MAP2K1, RASA1, CACNA1D, NRAS, FGFR1, AKT3, CACNB3, FGF2, PRKACA, CRK, CACNB2, MAPK8IP2, MAP4K4, FOS, FGF5, NLK, TGFBR2, PDGFRB, RASA2, TGFB2, CACNA1E, PPM1A, MAP3K11, STK4, RAPGEF2, RAP1B, PPP3CA, TRAF6, DUSP4, TGFB3, TP53, MAP3K3, CACNG8, TGFBR1, PPP5C, DUSP16, MAP3K1, SRF, FGF9, FGF1
